NELFE: pathway-derived functional interactions
Reactome functional interaction network. Organism: Homo sapiens.

NELFE acts on [expression control] ABL1, THAP7, ZNF280A, ZNF595, ZNF718.
NELFE is acted on by [catalysis, same complex, shared input] CCNK, CCNT1, CCNT2, CDK9.
NELFE is acted on by [expression control] ELF1, GABPA, HNF4A.
NELFE is functionally linked, without direction, to [same complex, shared input] AFF4, CCNH, CDC73, CDK12, CDK7, CTDP1, CTR9, EAF1, EAF2, ELL, ELOA, ELOA2, ELOB, ELOC, ERCC2, ERCC3, GTF2F1, GTF2F2, GTF2H1, GTF2H2, GTF2H3, GTF2H4, GTF2H5, IWS1, LEO1, MLLT1, MLLT3, MNAT1, NCBP1, NCBP2, NELFA, NELFB, NELFCD, PAF1, POLR2A, POLR2B, POLR2C, POLR2D, POLR2E, POLR2F, POLR2G, POLR2H, POLR2I, POLR2J, POLR2K, POLR2L, RTF1, SKIC8, SSRP1, SUPT16H, SUPT4H1, SUPT5H, SUPT6H, TCEA1.